Enzyme: aldehyde dehydrogenase (FAD-independent)
EC 1.2.99.7
Class: Oxidoreductases > Acting on the aldehyde or oxo group of donors > With unknown physiological acceptors
Systematic name: aldehyde:acceptor oxidoreductase (FAD-independent)
Also called: aldehyde oxidase; aldehyde oxidoreductase; Mop; AORDd

## Reaction
  an aldehyde + H2O + acceptor = a carboxylate + reduced acceptor

## Reactions in KEGG
  Aldehyde + Acceptor + H2O <=> Carboxylate + Reduced acceptor (R00544)
  Aldehyde + Acceptor + H2O <=> Fatty acid + Reduced acceptor (R00638)

## Substrates
  aldehyde; H2O; acceptor

## Products
  carboxylate; reduced acceptor

## Comment
  Belongs to the xanthine oxidase family of enzymes. The enzyme from Desulfovibrio sp. contains a molybdenum-molybdopterin-cytosine dinucleotide (MCD) complex and two types of [2Fe-2S] cluster per monomer, but does not contain FAD.

## History
  EC 1.2.99.7 created 2004

## References
  Uchida H et al. Purification and characterization of an aldehyde oxidase from Pseudomonas sp. KY 4690. FEMS Microbiol Lett 229:31-6 (2003) PMID:14659539
  Duarte RO et al. Biochemical/spectroscopic characterization and preliminary X-ray analysis of a new aldehyde oxidoreductase isolated from Desulfovibrio desulfuricans ATCC 27774. Biochem Biophys Res Commun 268:745-9 (2000) PMID:10679276
  Andrade SL et al. Aldehyde oxidoreductase activity in Desulfovibrio alaskensis NCIMB 13491 EPR assignment of the proximal [2Fe-2S] cluster to the Mo site. Eur J Biochem 267:2054-61 (2000) PMID:10727945
  Romao MJ et al. Crystal structure of the xanthine oxidase-related aldehyde oxido-reductase from D. gigas. Science 270:1170-6 (1995) PMID:7502041
